# LIU_AGL24_DN

Organism: Arabidopsis thaliana
Source: PlantGSEA

Downregulated -AGL24 -genes by microarray analysis (Table S1 PubmedID:18339670)

Genes (95):
GID1C AT1G63470 EXPA16 AT1G23180 AT5G19890 LRX3 MRH1 AT3G57490 RHS18 AGP14 NRT1.8 AT5G47690 BAT5 AT5G53440 IPMI1 ACHT1 BEE1 TAF15 SPL2 AT1G49570 AT5G64100 TIP2;3 XTH19 ATG12A AT3G18170
AT3G49310 AT5G38850 AT2G25950 AT5G22270 AT1G12830 AT1G72030 IMS2 AT3G42630 AT4G38060 AT5G25520 AT1G60680 AT3G29185 AT5G57170 IPP1 FAH2 CYP86A1 HAT14 AGP3 AT1G02360 AT5G53880 CPK7 AT4G18970 TRZ4 BGLU33 RHS12
Fes1C SYP42 AT3G21710 AT2G42190 AT4G35910 AT2G15880 AT5G41060 AT3G45630 AT1G07560 AT5G24450 WRKY60 PnsB4 AT1G34510 AT3G25930 AT3G09670 TIP2;2 AT1G30760 AT1G19720 PEN1 EOL1 AT1G68400 AT5G18140 SHY2 4CL5 AT5G23590
AT2G28940 GSTF11 TOC132 AT1G23030 ATRX AT3G56830 NPGR1 MPK12 UGT76C2 AT1G72200 AT2G39630 AT3G06770 CHR4 PAM1 AT3G48460 FAR1 ACA1 EMB3003 EXT3 XTH12

Collection: Literature
